Pathway figure: Mechanism of Cdc42/Wnt/Beta-catenin signaling pathway in ADSC-derived IPCs
Paper: Cdc42 Promotes ADSC-Derived IPC Induction, Proliferation, And Insulin Secretion Via Wnt/β-Catenin Signaling. Xing-Hua Xiao, et al. Diabetes Metab Syndr Obes. 2019;12:2325-2339. PMC6859340, F7
Candidate Homo sapiens genes, from OCR of the figure and alias matching: WNT3A, CDC42, APC, CTNNB1, TCF7L2, PDX1, NEUROD1

Caption: The mechanism of Cdc42/Wnt/β-catenin signaling pathway in ADSC-derived IPCs. Wnt-3a administration activates Wnt, which combines with LPR5/6 and Fz, and restores Dvl2 recruitment. GSK3β goes through phosphorylation to impede β-catenin phosphorylation by obstructing the combination of Dvl, GSK3β, Axin, and CK1. As a result, non-p-β-catenin escapes ubiquitin-proteasome-dependent degradation and activates TCF7L2 and downstream genes (PDX1, Ngn3, NeuroD1, GLUT2, and Insulin) after translocation to the nucleus. Eventually, Wnt/β-catenin signaling promotes ADSC-derived IPC development and insulin secretion. Cdc42 inhibition by ML141 leads to down-regulation of Wnt/β-catenin signaling. Therefore, interaction of Dvl, GSK3β, Axin, and CK1 promotes β-catenin ubiquitin-proteasome-dependent phosphorylation and degradation, ending up with inactivated target genes (TCF7L2, PDX1, Ngn3, NeuroD1, and GLUT2), thereby inhibiting ADSC-derived IPC development and insulin secretion.Abbreviations: Cdc42, cell division cycle protein 42; LPR5/6, low-density lipoprotein receptor-associated protein 5/6; Fz, frizzled; GSK3β, glycogen synthase kinase 3β; p-GSK3β, phosphorylated glycogen synthase kinase 3β; Dvl, dishevelled; CK1, casein kinase 1; non-p-β-catenin, unphosphorylated β-catenin; TCF7L2, transcription factor 7-like 2; PDX1, pancreatic and duodenal homeobox 1; Ngn3, neurogenin 3; NeuroD1, neurogenic differentiation 1; GLUT2, glucose transporter 2; ADSCs, adipose-derived mesenchymal stem cells; IPCs, insulin-producing cells.
